MIBiG BGC0001854: tricholignan A

Organism: Trichoderma harzianum (NCBI taxon 5544)
Biosynthetic class: PKS, Iterative type I
Locus: JOKZ01000220.1, positions 22313-56389. Evidence linking the locus to the compound: Gene expression correlated with compound production
Annotation: completeness complete, quality questionable.

Compounds
- tricholignan A: bioactivity: iron reducing; structure evidence: NMR

Genes, in cluster order
- tlnJ (THAR02_06934, KKP00962.1; 1436 aa, + strand): hypothetical protein. role: transport
- tlnA (THAR02_06935, KKP00963.1; 2383 aa, - strand): fatty acid synthase S-acetyltransferase. role: scaffold biosynthesis (shown by activity assay); domain order PKS_KS(Iterative-KS) - PKS_AT - PKS_DH - PKS_ER - PKS_KR - PKS_PP
- tlnD (THAR02_06936, KKP00964.1; 373 aa, + strand): hypothetical protein. role: scaffold biosynthesis (shown by activity assay); domain order Thioesterase
- tlnE (THAR02_06937, KKP00965.1; 412 aa, + strand): FAD dependent oxidoreductase. role: tailoring (shown by activity assay); domains DAO
- tlnB (THAR02_06938, KKP00966.1; 1730 aa, + strand): RADS2 nonreducing polyketide synthase. role: scaffold biosynthesis (shown by activity assay); domain order SAT - PKS_KS(Iterative-KS) - PKS_AT - PT - ACP
- THAR02_06939 (KKP00967.1; 280 aa, - strand): hypothetical protein
- THAR02_06940 (KKP00968.1; 313 aa, + strand): hypothetical protein. predicted role: biosynthetic, additional
- tlnC (THAR02_06941, KKP00969.1; 485 aa, - strand): methyltransferase domain-containing protein. role: scaffold biosynthesis (shown by activity assay); domain order PP-binding - cMT
- tlnF (THAR02_06942, KKP00970.1; 445 aa, + strand): hypothetical protein. role: tailoring (shown by activity assay)

References: PMID 30842286